# CPPZ
Type: synthetic organic

Targets:
mGlu5 receptor [GRM5] (allosteric modulator, positive; pEC50 6.3; human; PMID 21335002)
mGlu5 receptor [Grm5] (allosteric modulator, positive; pKi 5.5; rat; PMID 21335002)